Reactions and enzymes of one metabolic pathway
- 3-carboxyethylcatechol 2,3-dioxygenase (EC 1.13.11.16) [Escherichia coli K-12 mhpB]; catechol 2,3-dioxygenase (EC 1.13.11.2) [Bacillus subtilis subsp. subtilis str. 168 catE]; chloridazon-catechol dioxygenase (EC 1.13.11.36); hydroxyquinol 1,2-dioxygenase (EC 1.13.11.37); biphenyl-2,3-diol 1,2-dioxygenase (EC 1.13.11.39): catechol + O2 = 2-hydroxymuconate-6-semialdehyde
   note: natural substrates
   ids: KEGG R00816; MetaCyc CATECHOL-23-DIOXYGENASE-RXN; SABIO-RK 1159; BRENDA BR40485
- 2-hydroxymuconate-6-semialdehyde hydrolase (EC 3.7.1.9): (2Z,4E)-2-hydroxy-6-oxohexa-2,4-dienoate + H2O = (2Z)-2-hydroxypenta-2,4-dienoate + formate + H+
   note: natural substrates
   ids: MetaCyc 3.7.1.9-RXN
Gene names in square brackets are Swiss-Prot proteins with that EC number.

Pathway: catechol degradation to 2-hydroxypentadienoate I (MetaCyc pathway; reactions matched in BKMS-react)